One subsystem of iEK1008, a genome-scale metabolic model of Mycobacterium tuberculosis H37Rv: 20 reactions and 26 genes.

reaction | equation | compartment | EC | gene rule | PMID
3-isopropylmalate dehydrogenase | 3-Carboxy-2-hydroxy-4-methylpentanoate + NAD+ → 3-Carboxy-4-methyl-2-oxopentanoate + H+ + NADH | cytosol | 1.1.1.85 | leuB | -
2-Oxo-4-methyl-3-carboxypentanoate decarboxylation | 3-Carboxy-4-methyl-2-oxopentanoate + H+ → 4-Methyl-2-oxopentanoate + CO2 | cytosol | 1.1.1.85 | - | -
Leucine transaminase | 2-Oxoglutarate + L-Leucine ⇌ 4-Methyl-2-oxopentanoate + L-Glutamate | cytosol | 2.6.1.42, 2.6.1.6, 2.6.1.67 | ilvE | -
Isoleucine transaminase | 2-Oxoglutarate + L-Isoleucine ⇌ (S)-3-Methyl-2-oxopentanoate + L-Glutamate | cytosol | 2.6.1.42 | ilvE | -
Valine transaminase | 2-Oxoglutarate + L-Valine ⇌ 3-Methyl-2-oxobutanoate + L-Glutamate | cytosol | 2.6.1.42, 2.6.1.6 | ilvE | -
2-isopropylmalate synthase | 3-Methyl-2-oxobutanoate + Acetyl-CoA + H2O → 3-Carboxy-3-hydroxy-4-methylpentanoate + CoA + H+ | cytosol | 2.3.3.13 | leuA | -
2-isopropylmalate hydratase | 2-Isopropylmaleate + H2O ⇌ 3-Carboxy-3-hydroxy-4-methylpentanoate | cytosol | 4.2.1.33 | leuC and leuD | -
Valine-pyruvate aminotransferase | 3-Methyl-2-oxobutanoate + L-Alanine ⇌ Pyruvate + L-Valine | cytosol | 2.6.1.66 | aspB | -
2-aceto-2-hydroxybutanoate synthase | 2-Oxobutanoate + H+ + Pyruvate → (S)-2-Aceto-2-hydroxybutanoate + CO2 | cytosol | 2.2.1.6 | ilvB1 or (ilvB2 and ilvN) | -
Ketol-acid reductoisomerase (2-Acetolactate) | (S)-2-Aceto-2-hydroxybutanoate + H+ + NADPH → (R)-2,3-Dihydroxy-3-methylpentanoate + NADP+ | cytosol | 1.1.1.86 | ilvC | -
Dihydroxy-acid dehydratase (2,3-dihydroxy-3-methylpentanoate) | (R)-2,3-Dihydroxy-3-methylpentanoate → (S)-3-Methyl-2-oxopentanoate + H2O | cytosol | 4.2.1.9 | ilvD | -
Acetolactate synthase | H+ + 2 Pyruvate → (S)-2-Acetolactate + CO2 | cytosol | 2.2.1.6 | (ilvN and ilvB1) or ilvG or ilvX | -
Ketol-acid reductoisomerase (2,3-dihydroxy-3-methylbutanoate) | (S)-2-Acetolactate + H+ + NADPH → (R)-2,3-Dihydroxy-3-methylbutanoate + NADP+ | cytosol | 1.1.1.86, 1.1.1.383 | ilvC | -
Dihydroxy-acid dehydratase (2,3-dihydroxy-3-methylbutanoate) | (R)-2,3-Dihydroxy-3-methylbutanoate → 3-Methyl-2-oxobutanoate + H2O | cytosol | 4.2.1.9 | ilvD | -
3-isopropylmalate dehydratase | 3-Carboxy-2-hydroxy-4-methylpentanoate ⇌ 2-Isopropylmaleate + H2O | cytosol | 4.2.1.33 | leuC and leuD | -
3-hydroxyacyl-CoA dehydratase (3-hydroxyisobutyryl-CoA) (mitochondria) | 2-Methylprop-2-enoyl-CoA + H2O → (S)-3-Hydroxyisobutyryl-CoA | cytosol | 4.2.1.17 | echA8 or echA6 or echA14 or echA12 or echA21 | -
3-hydroxyisobutyryl-CoA hydrolase | (S)-3-Hydroxyisobutyryl-CoA + H2O → 3-Hydroxy-2-methylpropanoate + CoA + H+ | cytosol | 3.1.2.4 | echA9 | -
2 Methylprop 2 enoyl CoA  2 Methylbut 2 enoyl CoA | Trans-2-Methylbut-2-enoyl-CoA + H2O → (S)-3-Hydroxy-2-methylbutyryl-CoA | cytosol | 4.2.1.17 | echA8 or echA6 or echA14 or echA12 or echA21 | -
3 hydroxyacyl CoA dehydrogenase  2 Methylacetoacetyl CoA | (S)-3-Hydroxy-2-methylbutyryl-CoA + NAD+ → 2-Methyl-3-acetoacetyl-CoA + H+ + NADH | cytosol | 1.1.1.35, 1.1.1.178 | echA21 or Rv1144 | -
2-Methylacetyl-CoA thiolase | 2-Methyl-3-acetoacetyl-CoA + CoA ⇌ Acetyl-CoA + Propanoyl-CoA | cytosol | 2.3.1.9, 2.3.1.16 | Rv1135A or fadA2 or fadA4 or fadA6 or fadA3 or Rv0859 | -

Subsystem: Valine, Leucine, and Isoleucine Metabolism